formestane
Nucella lapillus, Comparative Toxicogenomics Database, MeSH C014594

Formestane results in decreased activity of protein:
- CYP19A1 (PMID 15964245)
